Alternative pathways of gluconate-6P formation by dissimilation of glucose in Burkholderia
Regulator LdhR and d-Lactate Dehydrogenase LdhA of Burkholderia multivorans Play Roles in Carbon Overflow and in Planktonic Cellular Aggregate Formation. Inês N. Silva, et al. Appl Environ Microbiol. 2017 Oct 1;83(19):e01343-17. PMC5601349, F1

Alternative pathways of gluconate-6P formation by dissimilation of glucose in Burkholderia. Glucose utilization can follow the direct oxidative pathway (orange arrows) or the phosphorylative pathway (blue arrows). Catabolism of other monomeric carbon sources (marked with brown boxes) is also indicated. Central metabolic pathways are glycolysis (G), Entner-Doudoroff pathway (ED), pentose-phosphate pathway (PPP), tricarboxylic acid (TCA) cycle, and gluconeogenesis (GN). Other abbreviations: 2KG, 2-ketogluconate; KGP, 2-ketogluconate-6P; KDPG, 2-keto-3-deoxy-gluconate-6P; gcd, glucose dehydrogenase; gad, gluconate dehydrogenase; gntK, gluconokinase; kgk, 2-ketogluconokinase; kgr, KGP reductase; zwf, glucose-6P dehydrogenase; glk, glucokinase; edd, glucose-6P dehydratase; eda, KDPG aldolase; tpi, triose isomerase; fba, fructose-1,6P aldolase; fbp, fructose-1,6P phosphatase; pgi, phosphoglucoisomerase; mdh_1, mannitol dehydrogenase; aceA, isocitrate lyase; frk, fructokinase; ldhA, d-lactate dehydrogenase; phbA, β-ketothiolase; phbB, acetoacetyl-coenzyme A reductase; phbC, poly-β-hydroxybutyrate synthase; gltA, citrate synthase; acn, aconitate hydratase; icdA, isocitrate dehydrogenase; suc, succinate-coenzyme A transferase; sdh, succinate dehydrogenase/fumarate reductase; fum, fumarate hydratase; mdh, malate dehydrogenase; gap, glyceraldehyde-3P dehydrogenase; pkg, phosphoglycerate kinase; pgm, phosphoglycerate mutase; eno, phosphopyruvate hydratase; pta, phosphate acetyltransferase; ack, acetate kinase; pps, phosphoenolpyruvate synthase; pyk, pyruvate kinase; PHB, poly-β-hydroxybutyrate; IM, inner membrane; and OM, outer membrane. This simplified catabolic pathway was based on reactions available for B. multivorans ATCC 17616 from the Kyoto Encyclopedia of Genes and Genomes (KEGG) database.

Candidate Homo sapiens genes, from OCR of the figure and alias matching: MDH1, FRK, EDA
